Personalized molecular approach in multiple myeloma: the possible use of RAF/RAS/MEK/ERK and BCL-2 inhibitors
A personalized molecular approach in multiple myeloma: the possible use of RAF/RAS/MEK/ERK and BCL-2 inhibitors. Vincenzo Raimondi, et al. Explor Target Antitumor Ther. 2022;3(4):463-479. PMC9446161, F2

MAPK pathway and potential sites of therapeutic intervention with inhibitors. This molecular pathway is triggered by various extracellular signals. The main components of this pathway are RAS, RAF, and MEK leading to the activation of ERK through its phosphorylation (P). Once activated, ERK migrates into the nucleus where it activates transcription factors that affect cell proliferation and survival. In myeloma, overactive RAS/RAF/MEK/ERK signaling resulting from genetic mutations in the RAS and BRAF GTPases can be targeted by small molecule inhibitors of RAS G12D (tipifarnib), BRAF V600E (vemurafenib, encorafenib, dabrafenib), or MEK (trametinib, binimetinib)

Possible Homo sapiens genes, matched automatically to the figure's text: BRAF, ZHX2, ARAF, RAF1, MAP2K7, MAP2K1, MAP2K2, EPHB2, MAPK1, MAPK3, KRAS, NRAS
